Compound: N-Acetoxy-MeIQx
KEGG compound C20293

Properties
- Formula: C13H13N5O2
- Exact mass: 271.1069
- Mol weight: 271.27

Pathways
- Chemical carcinogenesis - DNA adducts (map05204)

Networks
- DNA adduct formation (cancer) (nt06250)

Cross-references
- CAS: 142038-32-2
- PubChem: 163312033
